# NRF1 (nuclear respiratory factor 1)

Organism: Homo sapiens
Source: HTRIdb
Content: experimentally verified transcription factor binding to human genes, grouped by technique and paper

Electrophoretic Mobility Shift Assay, PMID 16886907 (1):
FMR1
